Receptor: TREM2
Organism: Homo sapiens
Protein name: Triggering receptor expressed on myeloid cells 2

Ligands in cell-cell communication lists:
SEMA6D (Semaphorin-6D): listed by Baccin 2019 (via LIANA), CellTalkDB, EMBRACE (via LIANA), LRdb, NicheNet v2, OmniPath ligrecextra, Ramilowski 2015, connectomeDB2020, iTALK; plasma membrane ligand; literature supported; PMID 16715077
APOE (Apolipoprotein E): listed by CellTalkDB, Cellinker (via LIANA), ConnectomeDB2025, LIANA consensus, NicheNet v2; PMID 27477018, 26374899
APOB (Apolipoprotein B-100): listed by Cellinker (via LIANA), ConnectomeDB2025, LIANA consensus, NicheNet v2; PMID 27477018
LPA (Apolipoprotein(a)): listed by Cellinker (via LIANA), ConnectomeDB2025, LIANA consensus, NicheNet v2; PMID 27477018
CLU (Clusterin): listed by Cellinker (via LIANA), ConnectomeDB2025, NicheNet v2; PMID 27477018
ADAM10 (Disintegrin and metalloproteinase domain-containing protein 10): listed by CellTalkDB, LIANA consensus; PMID 28923481
PLXNA1 (Plexin-A1): listed by Cellinker (via LIANA), NicheNet v2
APOA1 (Apolipoprotein A-I): listed by ConnectomeDB2025; PMID 27477018
APOA2 (Apolipoprotein A-II): listed by ConnectomeDB2025; PMID 27477018
FLT1 (Vascular endothelial growth factor receptor 1): listed by Cellinker (via LIANA)
GFRA1 (GDNF family receptor alpha-1): listed by Cellinker (via LIANA)
LRRC52 (Leucine-rich repeat-containing protein 52): listed by NicheNet v2
PIK3CB (Phosphatidylinositol 4,5-bisphosphate 3-kinase catalytic subunit beta isoform): listed by NicheNet v1; predicted